2-Methoxyestradiol Affects Mitochondrial Biogenesis Pathway and Succinate Dehydrogenase Complex Flavoprotein Subunit A in Osteosarcoma Cancer Cells
2-Methoxyestradiol Affects Mitochondrial Biogenesis Pathway and Succinate Dehydrogenase Complex Flavoprotein Subunit A in Osteosarcoma Cancer Cells. MAGDALENA GORSKA-PONIKOWSKA, et al. Cancer Genomics Proteomics. 2018 Jan-Feb;15(1):73-89. PMC5822178, F10

. New molecular mechanism of action of 2-methoxyestradiol (2-ME). 2-ME via nuclear hijacking of neuronal nitric oxide synthase (nNOS) and nitric oxide generation leads to DNA damage, inhibition of mitochondrial biogenesis, downregulation of succinate dehydrogenase complex flavoprotein subunit A, and finally, results in anticancer and plausible neurotoxic effects. NMDA, N-methyl-D-aspartate; ERβ, estrogen receptor beta.
